Text mining of the figure suggests these Homo sapiens genes: AR, BOC, TH

Caption: Mechanism of the tandem DRA/N-Boc protection proposed in this study based on the known pathway.
Paper: A One-Pot Selective Synthesis of N-Boc Protected Secondary Amines: Tandem Direct Reductive Amination/N-Boc Protection. Raghupathi Neelarapu, et al. Tetrahedron. ;68(35):7056-7062. PMC3404846, S1
Pathway figure: Mechanism of the tandem DRA/N-Boc protection proposed in this study based on the known pathway
